# LEF1 mutation
KEGG variant 51176v1, Homo sapiens
Type: Loss of function
Gene: LEF1  lymphoid enhancer-binding factor 1 isoform 1

## Variations
* mutations; OmimVar: 153245

## Networks
* WNT signaling (nt06505)
* Cadherin signaling (nt06549)

## Diseases
* Ectodermal dysplasia (H02456)

## References
* Dufour W et al. Monoallelic and biallelic variants in LEF1 are associated with a new syndrome combining ectodermal dysplasia and limb malformations caused by altered WNT  signaling. Genet Med 24:1708-1721 (2022) doi:10.1016/j.gim.2022.04.022
* Hassan A et al. Hypohidrotic ectodermal dysplasia in a family: expanding spectrum of LEF1-related disorders. Clin Exp Dermatol 49:1725-1726 (2024) doi:10.1093/ced/llae293
